Reaction: formononetin + Reduced flavin + O2 = Flavin + H2O
Not balanced or not checked.

The same reaction in each source database:
- ModelSEED: O2 + Formononetin + Reduced flavin = H2O + Flavin

Names: 4'-methoxyisoflavone 2'-hydroxylase
EC numbers: 1.14.14.89 (4'-methoxyisoflavone 2'-hydroxylase)
Source identifiers: ModelSEED rxn40779
MetaNetX MNXR183662
